Equation: a 2-demethylmenaquinone + S-adenosyl-L-methionine = a menaquinone + S-adenosyl-L-homocysteine + H(+)
Participants:
- a 2-demethylmenaquinone: POLYMER:9536; formula C10H6O2(C5H8)n, charge (0)(0)n; polymer of CHEBI:28192
- S-adenosyl-L-methionine [S-adenosyl-L-methionine zwitterion]: CHEBI:59789; formula C15H23N6O5S, charge 1; SMILES C[S+](CC[C@H]([NH3+])C(=O)[O-])C[C@H]1O[C@@H](n2cnc3c(N)ncnc32)[C@H](O)[C@@H]1O
- a menaquinone: POLYMER:9537; formula C11H8O2(C5H8)n, charge (0)(0)n; polymer of CHEBI:16374
- S-adenosyl-L-homocysteine [S-adenosyl-L-homocysteine zwitterion]: CHEBI:57856; formula C14H20N6O5S, charge 0; SMILES Nc1ncnc2c1ncn2[C@@H]1O[C@H](CSCC[C@H]([NH3+])C(=O)[O-])[C@@H](O)[C@H]1O
- H(+) [hydron]: CHEBI:15378; formula H, charge 1; SMILES [H+]
Status: approved, chemically balanced.

Literature: PMID:9045837, PMID:1444716

Enzyme classification: EC 2.1.1.163, demethylmenaquinone methyltransferase
Gene Ontology function: GO:0043770 demethylmenaquinone methyltransferase activity
Cross-references: KEGG R04993
Rhea entry RHEA:26466.
